MNXR204003: reaction in the MetaNetX namespace

Reaction: PMF (MNXM01) [side 1] + 4-methylcatechol (MNXM961) [side 1] = PMF (MNXM01) [side 2] + 4-methylcatechol (MNXM961) [side 2]
Mass and charge balanced. Transport between compartments.
Compounds:
- PMF (MNXM01; mnx:PMF), H, charge 1, SMILES [H+]
- 4-methylcatechol (MNXM961; chebi:17254), C7H8O2, charge 0, SMILES CC1=CC(O)=C(O)C=C1

The same reaction in each source database:
- VMH 4MCATt2r: h [extracellular] + 4-Methylcatechol [extracellular] => h [cytosol] + 4-Methylcatechol [cytosol]
